NrtR regulon
Synechocystis sp. PCC 6803, RegPrecise 3

Biological process: NAD biosynthesis
Effector: Adenosine diphosphate ribose
Regulator family: NrtR
Regulator locus tag: slr1690
Regulog: NrtR - Cyanobacteria
Regulator type: Transcription factor
Regulation mode: repressor
Size: 4 genes in 3 operons
Method: comparative genomics reconstruction; positions are relative to the first gene's start codon

Regulated operons:
Operon nadM-nadV
  Site: TTTTGGTGAAATCTACTATAA at -69 (score 6)
  nadM (slr0787): Nicotinamide-nucleotide adenylyltransferase, NadM family (EC 2.7.7.1) / ADP-ribose pyrophosphatase (EC 3.6.1.13)
  nadV (slr0788): Nicotinamide phosphoribosyltransferase (EC 2.4.2.12)
Operon nadE
  Site: TTAAAGTAATAATTACCATAA at -34 (score 6)
  nadE (slr1691): NAD synthetase (EC 6.3.1.5)
Operon nadA
  Site: TTATGGTAGTTTTAACTATAA at -43 (score 6.1)
  nadA (sll0622): Quinolinate synthetase (EC 4.1.99.-)
